Caption: Protein and lipid transport pathways in outer membrane biogenesis. The Lol system shuttles lipoproteins (green) from the inner membrane to the outer membrane. Unfolded outer-membrane proteins (pink) are translocated into the periplasm by the Sec machinery, then brought to the Bam complex (yellow) by soluble chaperones. Bam then folds and inserts β-barrel proteins into the outer membrane. AsmA-like proteins (turquoise) are proposed to facilitate transport of phospholipids between the inner and outer membranes. Cytoplasmic LPS is flipped to the periplasmic leaflet of the inner membrane (not shown) and then delivered to the outer membrane by the Lpt proteins (blue). Abbreviations: Bam, β-barrel assembly machine; IM, inner membrane; Lol, localization of lipoproteins; LPS, lipopolysaccharide; Lpt, LPS transport system; OM, outer membrane; OMP, outer-membrane protein
Paper: Inhibiting Lipopolysaccharide Biogenesis: The More You Know the Further You Go. Caitlin B. Moffatt, et al. Annu Rev Biochem. 2025 Jun;94(1). PMC12646044, F1
Pathway figure: Protein and lipid transport pathways in outer membrane biogenesis
